Enzyme: Transferred to 3.13.1.3
EC 3.1.2.24
Class: Hydrolases > Acting on ester bonds > Thioester hydrolases

Comment
* Transferred entry: 2-(2-hydroxyphenyl)benzenesulfinate hydrolase. Now EC 3.13.1.3, 2'-hydroxybiphenyl-2-sulfinate desulfinase. The enzyme was incorrectly classified as a thioester hydrolase when the bond broken is a C-S bond, which is not an ester

History
* EC 3.1.2.24 created 2000, deleted 2005
